Campesterol (cpd01234) in ModelSEED biochemistry

formula C28H48O, charge 0, mass 400.0; SMILES CC(C)[C@H](C)CC[C@@H](C)[C@H]1CC[C@H]2[C@@H]3CC=C4C[C@@H](O)CC[C@]4(C)[C@H]3CC[C@]12C; InChIKey SGNBVLSWZMBQTH-PODYLUTMSA-N

Synonyms: (24R)-24-methylcholest 5-en-3-ol; (24R)-24-methylcholest-5-en-3beta-ol; (24R)-ergost-5-en-3beta-ol; (24R)ergost-5-en-3beta-ol; 24(R)-methylcholesterol; campest-5-en-3beta-ol; campesterin; cholest 5-en-3-ol, 24-methyl

KEGG C01789; MetaCyc CPD-707; ChEBI 28623

Formed in:
- NADPH + H+ + 24-Methylenecholesterol => NADP + Campesterol (rxn07324, EC 1.3.1.72)
- NADPH + H+ + crinosterol => NADP + Campesterol (rxn23910, EC 1.3.1.-)
- NADPH + H+ + 24-methyldesmosterol => NADP + Campesterol (rxn24242, EC 1.3.-.-)
- 2 H+ + 24-methyldesmosterol <=> Campesterol (rxn30883, EC 1.3.-.-)
- Campesterol [inside] <=> Campesterol [outside] (rxn32942)
- H2O + campesteryl 3-beta-D-glucoside => D-Glucose + Campesterol (rxn55177)
Consumed in:
- Campesterol <=> Campest-4-en-3beta-ol (rxn07271, EC 5.3.3.1)
- NADPH + O2 + H+ + Campesterol => H2O + NADP + 22alpha-Hydroxy-campesterol (rxn07278, EC 1.14.13.-)
- NAD + Campesterol <=> NADH + H+ + campest-5-en-3-one (rxn28279, EC 1.1.1.145)
- Campesterol + NAD-P-OR-NOP <=> H+ + Campest-4-en-3-one + NADH-P-OR-NOP (rxn28281, EC 1.1.1.51)
- NADP + Campesterol <=> NADPH + H+ + Campest-4-en-3-one (rxn28282, EC 1.1.1.51)
- NAD + Campesterol <=> NADH + H+ + Campest-4-en-3-one (rxn28283, EC 1.1.1.51)
- NADPH + O2 + Campesterol => NADP + 22alpha-Hydroxy-campesterol (rxn30823)
- O2 + Campesterol + Reduced flavin <=> H2O + H+ + Flavin + 22alpha-Hydroxy-campesterol (rxn42382)
- UDP-glucose + Campesterol <=> UDP + H+ + campesteryl 3-beta-D-glucoside (rxn55136)
- O2 + Campesterol + reduced [NADPH--hemoprotein reductase] <=> H2O + H+ + 22alpha-Hydroxy-campesterol + oxidized [NADPH--hemoprotein reductase] (rxn56796)
- S-Adenosyl-L-methionine + Campesterol <=> S-Adenosyl-homocysteine + H+ + Sitosterol (rxn57009)
- O2 + Campesterol + Reduced flavin <=> 2 H2O + H+ + Brassicasterol + Flavin (rxn58706)